PLCG1 in regulation of VEGFR2 and FGFR1 signaling
Emerging roles of PLCγ1 in endothelial biology. Dongying Chen, et al. Sci Signal. ;14(694):eabc6612. PMC8507396, F2

A. PLCγ1 is autoinhibited under basal conditions. VEGF induces the recruitment of PLCγ1 to Tyr1175 in VEGFR2, which activates PLCγ1 by phosphorylating Tyr783, thereby initiating a conformational change to unmask the catalytic X and Y domains for PIP2 access. PIP2 is hydrolyzed into the second messengers DAG and IP3, which trigger downstream PKC-MAPK and Ca2+-NFAT pathways, respectively. pTyr1212-VEGFR2-Grb2-Ras could play an additive role to pTyr1175-VEGFR2-PLCγ1 to activate MAPK signaling.B. FGFR1 primarily utilizes Frs2-Grb2-SOS-Ras, but not PLCγ1, to activate MAPK pathway. In a similar manner to the activation of PLCγ1 by VEGFR2, FGFR1 phosphorylated at Tyr766 recruits and activates PLCγ1 by phosphorylating Tyr783 in PLCγ1, leading to a conformational change that exposes the catalytic X/Y domains for PIP2. The magnitude and downstream signaling of FGF-induced PLCγ1 activation are likely cell type-specific and context-dependent.

Possible Homo sapiens genes, matched automatically to the figure's text: GRB2, FGFR1, FRS2, PLCG1
Possible Mus musculus genes, matched automatically to the figure's text: ras, ap, Apk, Grb2, Fgfr1, Frs2, Plcg1
